lipI (Esterase LipI, P71668), Mycobacterium tuberculosis H37Rv

Lipid metabolism enzyme curated in SwissLipids (SLP:000001356). Curated reactions: 5.

- hexadecanoate ester + H2O => hexadecanoate + H+ + aliphatic alcohol [RHEA:47393]
- H2O + butanoate ester => aliphatic alcohol + H+ + butyrate [RHEA:47349]
- decanoate ester + H2O => decanoate + aliphatic alcohol + H+ [RHEA:47361]
- octanoate ester + H2O => aliphatic alcohol + H+ + octanoate [RHEA:47357]
- acetyl ester + H2O => aliphatic alcohol + H+ + acetate [RHEA:12958]